MNXR194514: reaction in the MetaNetX namespace

Reaction: 1,17beta-dihydroxyandrostan-3-one (MNXM149893) = Delta(1)-dihydrotestosterone (MNXM48972) + H2O (WATER)
Mass and charge balanced.
Compounds:
- 1,17beta-dihydroxyandrostan-3-one (MNXM149893; chebi:157753), C19H30O3, charge 0, SMILES C[C@]12CC[C@H]3[C@@H](CC[C@H]4CC(=O)CC(O)[C@@]43C)[C@@H]1CC[C@@H]2O
- Delta(1)-dihydrotestosterone (MNXM48972; chebi:59714), C19H28O2, charge 0, SMILES C[C@]12C=CC(=O)C[C@@H]1CC[C@@H]1[C@@H]2CC[C@]2(C)[C@@H](O)CC[C@@H]12
- H2O (WATER; mnx:WATER), H2O, charge 0, SMILES [H]O[H]

The same reaction in each source database:
- MetaCyc RXN-21486: Delta1-dihydrotestosterone + H2O => 1,17-dihydroxyandrostan-3-one
- Rhea 65868: Delta(1)-dihydrotestosterone + H2O = 1,17beta-dihydroxyandrostan-3-one
